Automatic matches of the figure's words to Homo sapiens gene names (unchecked): HEY1, MNT, TXNRD3

Caption: Cascade of redox reactions responsible for the antischistosomal activity of 3-phenoxymethyl menadione as 2 or 7 (pathway A) and abolishment of the toxicity by a suicide-substrate, the difluoro analogue 8 or 9.
Paper: Synthesis and evaluation of 1,4-naphthoquinone ether derivatives as SmTGR inhibitors and new antischistosomal drugs. Laure Johann, et al. FEBS J. ;282(16):3199-3217. PMC4804716, F5
Pathway figure: Cascade of redox reactions responsible for the antischistosomal activity of 3-phenoxymethyl menadione as 2 or 7 (pathway A) and abolishment of the toxicity by a suicide-substrate, the difluoro analogue 8 or 9
